cobaltiprotoporphyrin
Oryctolagus cuniculus, Comparative Toxicogenomics Database, MeSH C007095

Cobaltiprotoporphyrin binds to protein:
- HPX (PMID 12042074)
